Organism: Mus musculus

Ligands in cell-cell communication lists:
H2-K1|H2-D1|H2-Q4|H2-Q7|H2-Q10: listed by Baccin 2020; membrane ligand; curators' verdict: correct; KEGG map 04650

Receptor: Klra3
Protein name: Killer cell lectin-like receptor 3